FAM99A (Homo sapiens): relations recorded in Comparative Toxicogenomics Database

FAM99A is affected by 2,3,7,8-tetrachlorodibenzodioxine [PMID 26159488]; butanal [PMID 26079696]; endosulfan [PMID 26159488]; propofol [PMID 35238236].